Automatic matches of the figure's words to Homo sapiens gene names (unchecked): CTNNB1, EGF, NFKB1, BCL2, MMP2, ALCAM

Caption: IPA path design with major signaling pathways specific to pancreatic cancer to be upregulated on activation of ALCAM. Solid lines indicate a direct association while dashed lines indicate indirect association with a signaling pathway. Orange denotes activation while blue indicates inhibition, and yellow indicates inconsistent relationship or data points to predict the connection between the nodes.
Paper: ALCAM: A Novel Surface Marker on EpCAMlow Circulating Tumor Cells. Rossana Signorelli, et al. Biomedicines. 2022 Aug;10(8):1983. PMC9405826, F7
Pathway figure: ALCAM: A Novel Surface Marker on EpCAMlow Circulating Tumor Cells
